Possible Homo sapiens genes, matched automatically to the figure's text: CARD9, NAIP, TLR4, TLR5, IRF3, IRF9, CXCL2, STAT2

Caption: DEGs in NOD/Toll-like receptor signaling pathway. (A) NOD-like receptor signaling pathway. (B) Quantitative analysis of DEGs in NOD/Toll-like receptor signaling pathway. The data are from transcriptome, and the value is expressed in Log2FC (Eli/Control).
Paper: Immune Activation and Inflammatory Response Mediated by the NOD/Toll-like Receptor Signaling Pathway—The Potential Mechanism of Bullfrog (Lithobates catesbeiana) Meningitis Caused by Elizabethkingia miricola. Fulong Li, et al. Int J Mol Sci. 2023 Oct;24(19):14554. PMC10572524, F7
Pathway figure: DEGs in NOD/Toll-like receptor signaling pathway
